Organism: Homo sapiens

Steps in order:

(1) Binding
Reaction: IL-23 [extracellular] + IL23R:JAK2 [plasma membrane] + IL-12R-b1:TYK2 [plasma membrane] => IL-23:TYK2:IL-12R-b1:IL23R:JAK2 [plasma membrane]
Where:
  IL-23 = complex of P19 (IMR_0002720), p40
  p40: any of IL12B
  IL23R:JAK2 = complex of IL23R (IMR_0002719), JAK2
  JAK2: any of JAK2
  IL-12R-b1:TYK2 = complex of TYK2, IL-12R-b1
  TYK2: any of TYK2
  IL-12R-b1: any of IL12RB1
  IL-23:TYK2:IL-12R-b1:IL23R:JAK2 = complex of TYK2:IL-12R-b1:IL23R:JAK2 {form 1}, IL-23
  TYK2:IL-12R-b1:IL23R:JAK2 {form 1} = complex of TYK2, JAK2, IL-12R-b1:IL23R {form 2}
  IL-12R-b1:IL23R {form 2} = complex of IL23R (IMR_0002719), IL-12R-b1
References, PMID: 12836019, 12525561, 15546391
Followed by: step 2

(2) Autophosphorylation
Reaction: TYK2 + JAK2 => TYK2_p {phosphorylated} + JAK2_p {phosphorylated}
Compartment: plasma membrane (extrinsic to internal side of plasma membrane)
Where:
  TYK2_p: any of TYK2
  JAK2_p: any of JAK2
References, PMID: 15546391
Followed by: step 3

(3) Phosphorylation
Reaction: IL23R (IMR_0002719) => IL23R_p (IMR_0002719) {phosphorylated}
Compartment: plasma membrane (integral to plasma membrane)
Catalysed by: JAK2_p {phosphorylated} [plasma membrane (extrinsic to internal side of plasma membrane)] | TYK2_p {phosphorylated} [plasma membrane (extrinsic to internal side of plasma membrane)]
References, PMID: 15546391
Followed by: step 4, step 7

(4) Binding
Reaction: IL23R_p (IMR_0002719) {phosphorylated} [plasma membrane (integral to plasma membrane)] + STAT3 [cytosol] => TYK2:IL-12R-b1:IL23R:JAK2:STAT3 {form 2} [plasma membrane]
Where:
  STAT3: any of STAT3
  TYK2:IL-12R-b1:IL23R:JAK2:STAT3 {form 2} = complex of IL-12R-b1:IL23R {form 1}, STAT3, TYK2_p {phosphorylated}, JAK2_p {phosphorylated}
  IL-12R-b1:IL23R {form 1} = complex of IL23R_p (IMR_0002719) {phosphorylated}, IL-12R-b1
References, PMID: 15546391, 18238793
Followed by: step 5

(5) Phosphorylation
Reaction: STAT3 => STAT3_p {phosphorylated}
Compartment: plasma membrane (extrinsic to internal side of plasma membrane)
Catalysed by: JAK2_p {phosphorylated} | TYK2_p {phosphorylated}
Where:
  STAT3_p: any of STAT3
References, PMID: 15546391, 18238793
Followed by: step 6

(6) Dissociation
Reaction: TYK2:IL-12R-b1:IL23R:JAK2:STAT3 {form 1} [plasma membrane] => TYK2:IL-12R-b1:IL23R:JAK2 {form 2} [plasma membrane] + STAT3_p {phosphorylated} [cytosol]
Where:
  TYK2:IL-12R-b1:IL23R:JAK2:STAT3 {form 1} = complex of JAK2_p {phosphorylated}, TYK2_p {phosphorylated}, STAT3_p {phosphorylated}, IL-12R-b1:IL23R {form 1}
  TYK2:IL-12R-b1:IL23R:JAK2 {form 2} = complex of TYK2_p {phosphorylated}, IL-12R-b1:IL23R {form 1}, JAK2_p {phosphorylated}
References, PMID: 18238793
Followed by: step 10

(7) Binding
Reaction: IL23R_p (IMR_0002719) {phosphorylated} [plasma membrane (integral to plasma membrane)] + STAT4 [cytosol] => TYK2:IL-12R-b1:IL23R:JAK2:STAT4 {form 2} [plasma membrane]
Where:
  STAT4: any of STAT4
  TYK2:IL-12R-b1:IL23R:JAK2:STAT4 {form 2} = complex of STAT4, JAK2_p {phosphorylated}, TYK2_p {phosphorylated}, IL-12R-b1:IL23R {form 1}
References, PMID: 15546391, 18238793
Followed by: step 8

(8) Phosphorylation
Reaction: STAT4 => STAT4_p {phosphorylated}
Compartment: plasma membrane (extrinsic to internal side of plasma membrane)
Catalysed by: TYK2_p {phosphorylated} | JAK2_p {phosphorylated}
Where:
  STAT4_p: any of STAT4
References, PMID: 12836019, 15546391, 18238793
Followed by: step 9

(9) Dissociation
Reaction: TYK2:IL-12R-b1:IL23R:JAK2:STAT4 {form 1} [plasma membrane] => TYK2:IL-12R-b1:IL23R:JAK2 {form 2} [plasma membrane] + STAT4_p {phosphorylated} [cytosol]
Where:
  TYK2:IL-12R-b1:IL23R:JAK2:STAT4 {form 1} = complex of TYK2_p {phosphorylated}, JAK2_p {phosphorylated}, IL-12R-b1:IL23R {form 1}, STAT4_p {phosphorylated}
References, PMID: 18238793
Followed by: step 10

(10) Binding
Reaction: STAT4_p {phosphorylated} + STAT3_p {phosphorylated} => STAT3:STAT4 heterodimer
Compartment: cytosol
Where:
  STAT3:STAT4 heterodimer = complex of STAT4_p {phosphorylated}, STAT3_p {phosphorylated}
References, PMID: 12836019, 12525561, 18238793
Followed by: step 11

(11) Translocation
Reaction: STAT3:STAT4 heterodimer [cytosol] => STAT3:STAT4 heterodimer [nucleus]
References, PMID: 12836019, 18238793
Followed by: step 12

(12) Binding
Reaction: STAT3:STAT4 heterodimer [nucleus] + responsive element (DNA) [chromatin] => STAT3:STAT4 heterodimer:responsive element [nucleus]
Where:
  responsive element (DNA): any of IGS_0000021, IGS_0000019, IGS_0000018
  STAT3:STAT4 heterodimer:responsive element = complex of responsive element (DNA), STAT3:STAT4 heterodimer
References, PMID: 12836019, 18238793

Participating genes (11): IGS_0000018, IGS_0000019, IGS_0000021, IL12B, IL12RB1, IMR_0002719, IMR_0002720, JAK2, STAT3, STAT4, TYK2

Pathway: IL-23 signaling pathway(JAK2 TYK2 STAT3 STAT4) ( IL-23 signaling(JAK2 TYK2 STAT3 STAT4) )
INOH (Pathway Commons 12) MI0028081

References, PMID: 18238793, 15546391